S100A13 (S100 calcium binding protein A13)
Signalling relations curated in SPIKE. Organism: Homo sapiens.

Interacts with: PHYHIP (IP) [PMID 16169070]; IL1A (IP) [PMID 16189514]; VCL (IP) [PMID 16189514]; FGF1 (IP) [PMID 16189514]